Glutamate-GRM-GNAQ/S signaling pathway
KEGG network element N01878, Homo sapiens
Type: Reference

Definition
Glutamate -> GRM1/5 -> (GNAQ,GNAS) -> (PLCB,ADCY)

Steps
1. Glutamate (L-Glutamate) activates GRM1/5 (GRM1, GRM5).
2. GRM1/5 activates (GNAQ,GNAS).
3. (GNAQ,GNAS) activates (PLCB,ADCY) (((PLCB1, PLCB2, PLCB3, PLCB4), (ADCY1, ADCY2, ADCY3, ADCY4, ADCY5, ADCY6, ADCY7, ADCY8, ADCY9))).

Metabolites
L-Glutamate (C00025)

Genes
GRM1; glutamate metabotropic receptor 1 (GeneID 2911)
GRM5; glutamate metabotropic receptor 5 (GeneID 2915)
GNAQ; G protein subunit alpha q (GeneID 2776)
GNAS; GNAS complex locus (GeneID 2778)
PLCB1; phospholipase C beta 1 (GeneID 23236)
PLCB2; phospholipase C beta 2 (GeneID 5330)
PLCB3; phospholipase C beta 3 (GeneID 5331)
PLCB4; phospholipase C beta 4 (GeneID 5332)
ADCY1; adenylate cyclase 1 (GeneID 107)
ADCY2; adenylate cyclase 2 (GeneID 108)
ADCY3; adenylate cyclase 3 (GeneID 109)
ADCY4; adenylate cyclase 4 (GeneID 196883)
ADCY5; adenylate cyclase 5 (GeneID 111)
ADCY6; adenylate cyclase 6 (GeneID 112)
ADCY7; adenylate cyclase 7 (GeneID 113)
ADCY8; adenylate cyclase 8 (GeneID 114)
ADCY9; adenylate cyclase 9 (GeneID 115)

Network maps
Neuroactive ligand signaling (nt06544)

Pathways
Glutamatergic synapse (hsa04724)
Neuroactive ligand signaling (hsa04082)

References
Gass JT and Olive MF. Glutamatergic substrates of drug addiction and alcoholism. Biochem Pharmacol 75:218-65 (2008) PMID:17706608
